MNXR152714: acyl-[acyl-carrier-protein] synthetase

Reaction: diphosphate + 4-hydroxybenzoyl ACP + AMP = 4-hydroxybenzoate + ATP + ACP
Not balanced or not checked.
Compounds:
- diphosphate (MNXM11; chebi:33019), HO7P2, charge -3, SMILES [H]OP(=O)([O-])OP(=O)([O-])[O-]
- 4-hydroxybenzoyl ACP (MNXM6883; biggM:4hbzACP)
- AMP (MNXM728294; chebi:456215), C10H12N5O7P, charge -2, SMILES NC1=NC=NC2=C1N=CN2[C@@H]1O[C@H](COP(=O)([O-])[O-])[C@@H](O)[C@H]1O
- 4-hydroxybenzoate (MNXM164; chebi:17879), C7H5O3, charge -1, SMILES O=C([O-])C1=CC=C(O)C=C1
- ATP (MNXM3; chebi:30616), C10H12N5O13P3, charge -4, SMILES NC1=NC=NC2=C1N=CN2[C@@H]1O[C@H](COP(=O)([O-])OP(=O)([O-])OP(=O)([O-])[O-])[C@@H](O)[C@H]1O
- ACP (MNXM740696; seedM:cpd11493)

The same reaction in each source database:
- ModelSEED rxn10752 (acyl-[acyl-carrier-protein] synthetase; AACPS11): ATP + 4-Hydroxybenzoate + ACP = PPi + AMP + 2 H+ + 4-hydroxybenzoyl ACP
